A mathematical model

Component Ca
  values: Ca = 0.05 micromolar
  d(Ca)/dtime = k1_ * CaParv - k1 * Ca * Parv
Component Parv
  values: Parv = 1500 micromolar
  d(Parv)/dtime = k1_ * CaParv + k2_ * MgParv - (k1 * Ca * Parv + k2 * Mg * Parv)
Component CaParv
  values: CaParv = 0.01 micromolar
  d(CaParv)/dtime = k1 * Ca * Parv - k1_ * CaParv
Component Mg
  values: Mg = 1000 micromolar
  d(Mg)/dtime = k2_ * MgParv - k2 * Mg * Parv
Component MgParv
  values: MgParv = 0.01 micromolar
  d(MgParv)/dtime = k2 * Mg * Parv - k2_ * MgParv
Component reaction_constants
  values: k1 = 4.79e+13 second order rate constant, k1_ = 0.574 first order rate constant, k2 = 3.97e+10 second order rate constant, k2_ = 3.45 first order rate constant

This is Comparison of simulated and measured calcium sparks in intact skeletal muscle fibers of the frog (CellML model, repository ModelEngineering/ExplorerSB).

Publication: PMID 12198091

This CellML model runs in OpenCell and COR and the units are consistent. There are no simple figures of concentration against time in the publication to compare the CellML model simulation output against.
ABSTRACT: Calcium sparks in frog intact skeletal muscle fibers were modeled as stereotypical events that arise from a constant efflux of Ca(2+) from a point source for a fixed period of time (e.g., 2.5 pA of Ca(2+) current for 4.6 ms; 18 degrees C). The model calculates the local changes in the concentrations of free Ca(2+) and of Ca(2+) bound to the major intrinsic myoplasmic Ca(2+) buffers (troponin, ATP, parvalbumin, and the SR Ca(2+) pump) and to the Ca(2+) indicator (fluo-3). A distinctive feature of the model is the inclusion of a binding reaction between fluo-3 and myoplasmic proteins, a process that strongly affects fluo-3's Ca(2+)-reaction kinetics, its apparent diffusion constant, and hence the morphology of sparks. DeltaF/F (the change in fluo-3's fluorescence divided by its resting fluorescence) was estimated from the calculated changes in fluo-3 convolved with the microscope point-spread function. To facilitate comparisons with measured sparks, noise and other sources of variability were included in a random repetitive fashion to generate a large number of simulated sparks that could be analyzed in the same way as the measured sparks. In the initial simulations, the binding of Ca(2+) to the two regulatory sites on troponin was assumed to follow identical and independent binding reactions. These simulations failed to accurately predict the falling phase of the measured sparks. A second set of simulations, which incorporated the idea of positive cooperativity in the binding of Ca(2+) to troponin, produced reasonable agreement with the measurements. Under the assumption that the single channel Ca(2+) current of a ryanodine receptor (RYR) is 0.5-2 pA, the results suggest that 1-5 active RYRs generate an average Ca(2+) spark in a frog intact muscle fiber.
The original paper reference is cited below:
Comparison of simulated and measured calcium sparks in intact skeletal muscle fibers of the frog, S.M. Baylor, S. Hollingworth and W.K. Chandler, 2002, Journal of General Physiology, 120, 349-368. PubMed ID: 12198091